Data on one enzyme class from the literature (BRENDA)
Reaction: [protein]-L-methionine + a quinone + H2O = [protein]-L-methionine (R,S)-S-oxide + a quinol

Substrates and products:
- MsrPQ is able to reduce both R- and S-diastereoisomers of methionine sulfoxide; Escherichia coli [Gennaris 2015]
- subunit MsrQ is reduced due to the free reduced FMN generated by the flavin reductase Fre activity; Escherichia coli [Juillan-Binard 2017]
- [protein]-L-methionine + a quinone + H2O <=> [protein]-L-methionine (R)-S-oxide + a quinol; Escherichia coli [Juillan-Binard 2017]
- [protein]-L-methionine + a quinone + H2O <=> [protein]-L-methionine (S)-S-oxide + a quinol; Escherichia coli [Juillan-Binard 2017]
- dimethyl sulfoxide + reduced benzyl viologen -> dimethyl sulfide + oxidized benzyl viologen + H2O; Escherichia coli [Loschi 2004]
- L-methionine (R)-S-oxide + reduced benzyl viologen -> L-methionine + oxidized benzyl viologen + H2O; Escherichia coli [Gennaris 2015]
- L-methionine (S)-S-oxide + reduced benzyl viologen -> L-methionine + oxidized benzyl viologen + H2O; Escherichia coli [Gennaris 2015]
- L-methionine S-oxide in chaperone SurA + reduced benzyl viologen -> L-methionine in chaperone SurA + oxidized benzyl viologen + H2O; Escherichia coli [Gennaris 2015]
- L-methionine S-oxide in lipoprotein Pal + reduced benzyl viologen -> L-methionine in lipoprotein Pal + oxidized benzyl viologen + H2O; Escherichia coli [Gennaris 2015]
- L-methionine sulfoxide + reduced benzyl viologen -> L-methionine + oxidized benzyl viologen + H2O; Escherichia coli [Loschi 2004]
- N-acetyl-L-methionine (S)-sulfoxide + reduced benzyl viologen -> N-acetyl-L-methionine + oxidized benzyl viologen + H2O; Escherichia coli [Gennaris 2015]
- oxidized calmodulin + reduced benzyl viologen -> reduced calmodulin + oxidized benzyl viologen + H2O; Escherichia coli [Gennaris 2015]
- tetrahydrothiophene oxide + reduced benzyl viologen -> tetrahydrothiophene + oxidized benzyl viologen + H2O; Escherichia coli [Loschi 2004]
- trimethylamine N-oxide + reduced benzyl viologen -> trimethylamine + oxidized benzyl viologen + H2O; Escherichia coli [Loschi 2004]

Cofactors:
- heme (heme/protein ratio is 2.5. The extinction coefficient value for the oxidized subunit MsrQ form at 412 nm is 51950 per M and cm. For the reduced MsrQ form at 426 and 558 nm, the extinction coefficient values are 69015 per M and cm and 11075 per M and cm, respectively); Escherichia coli [Juillan-Binard 2017]
- molybdopterin (presence of one molybdenum molybdopterin not conjugated by an additional nucleotide.); Escherichia coli [Loschi 2004]

Metals and ions:
- Molybdenum (the molybdenum ion is coordinated by three sulfur ligands, two contributed from the dithiolene sulfurs of the molybdopterin with a Mo-S distance of 2.4 A. The third sulfur ligand is Sgamma of residue C102 at a distance of 2.4 A); Escherichia coli [Loschi 2004]

KM:
- 119 mM for L-methionine sulfoxide (25°C, pH not specified in the publication); Escherichia coli [Loschi 2004]
- 12 mM for dimethyl sulfoxide (25°C, pH not specified in the publication); Escherichia coli [Loschi 2004]
- 22 mM for Trimethylamine N-oxide (25°C, pH not specified in the publication); Escherichia coli [Loschi 2004]
- 25.7 mM for L-methionine (S)-S-oxide (pH 7.0, 30°C); Escherichia coli [Gennaris 2015]
- 27.9 mM for tetrahydrothiophene oxide (25°C, pH not specified in the publication); Escherichia coli [Loschi 2004]
- 3.8 mM for N-acetyl-L-methionine (S)-sulfoxide (pH 7.0, 30°C); Escherichia coli [Gennaris 2015]
- 46.4 mM for Trimethylamine N-oxide (presence of 1 M urea, 25°C, pH not specified in the publication); Escherichia coli [Loschi 2004]
- 8 mM for L-methionine (S)-S-oxide (pH 7.0, 30°C); Escherichia coli [Gennaris 2015]

kcat:
- 14.8 s-1 for Trimethylamine N-oxide (presence of 1 M urea, 25°C, pH not specified in the publication); Escherichia coli [Loschi 2004]
- 18.1 s-1 for tetrahydrothiophene oxide (25°C, pH not specified in the publication); Escherichia coli [Loschi 2004]
- 19 s-1 for Trimethylamine N-oxide (25°C, pH not specified in the publication); Escherichia coli [Loschi 2004]
- 25.6 s-1 for L-methionine sulfoxide (25°C, pH not specified in the publication); Escherichia coli [Loschi 2004]
- 4.83 s-1 for dimethyl sulfoxide (25°C, pH not specified in the publication); Escherichia coli [Loschi 2004]

kcat/KM:
- 0.215 mM-1 s-1 for L-methionine sulfoxide (25°C, pH not specified in the publication); Escherichia coli [Loschi 2004]
- 0.319 mM-1 s-1 for Trimethylamine N-oxide (presence of 1 M urea, 25°C, pH not specified in the publication); Escherichia coli [Loschi 2004]
- 0.403 mM-1 s-1 for dimethyl sulfoxide (25°C, pH not specified in the publication); Escherichia coli [Loschi 2004]
- 0.649 mM-1 s-1 for tetrahydrothiophene oxide (25°C, pH not specified in the publication); Escherichia coli [Loschi 2004]
- 0.864 mM-1 s-1 for Trimethylamine N-oxide (25°C, pH not specified in the publication); Escherichia coli [Loschi 2004]

Function:
- physiological function (system MsrPQ repairs proteins containing methionine sulfoxide in the bacterial cell envelope rescuing a series of structurally unrelated periplasmic proteins from methionine oxidation. MsrPQ uses electrons from the respiratory chain. MsrPQ is essential for the maintenance of envelope integrity under bleach stress); Escherichia coli [Gennaris 2015]

Expression:
- up-regulated (MsrPQ synthesis is induced by hypochlorous acid); Escherichia coli [Gennaris 2015]

Localisation:
- membrane (subunit MsrQ); Escherichia coli [Juillan-Binard 2017]
- periplasm; Escherichia coli [Gennaris 2015]

Variants:
- H151A (mutant has aout 57% of the heme content of wild-type); Escherichia coli [Juillan-Binard 2017]
- H164A (mutant has aout 63% of the heme content of wild-type); Escherichia coli [Juillan-Binard 2017]
- H91A (almost complete loss of heme binding); Escherichia coli [Juillan-Binard 2017]

Subunits:
- protein physically interacts with flavin reductase Fre; Escherichia coli [Juillan-Binard 2017]
- monomer (monomer in solution, light scattering analysis); Escherichia coli [Loschi 2004]

Crystal structure:
- structures of catalytic subunit YedY in both the molybdenum- and tungsten-substituted forms, five monomers per asymmetric unit; Escherichia coli [Loschi 2004]

Cloning:
- expression in Escherichia coli; Escherichia coli [Juillan-Binard 2017]

Enzyme: EC 1.8.5.B1: peptide-methionine (S)-S-oxide reductase (quinone).
Class: Oxidoreductases > Acting on a sulfur group of donors > With a quinone or similar compound as acceptor
Synonyms: MsrP, MsrQ, protein-methionine-sulfoxide reductase, YedY, YedZ
Protein:
- msrP (P76342), msrQ (P76343) (P76342 i.e. catalytic subunit MsrP, P76343 i.e. heme-binding subunit MsrQ); Escherichia coli [Juillan-Binard 2017, Gennaris 2015]
- msrP (P76342), msrQ (P76343) (P76342 i.e. catalytic subunit YedY/MsrP, P76343 i.e. heme-binding subunit YedZ/MsrQ); Escherichia coli [Loschi 2004]
Names used:
- MsrP; Escherichia coli [Juillan-Binard 2017]
- MsrQ; Escherichia coli [Juillan-Binard 2017]
- protein-methionine-sulfoxide reductase; Escherichia coli [Juillan-Binard 2017]
- YedY; Escherichia coli [Loschi 2004]
- YedZ; Escherichia coli [Loschi 2004]

References:
[Loschi 2004] Loschi, L.; Brokx, S.J.; Hills, T.L.; Zhang, G.; Bertero, M.G.; Lovering, A.L.; Weiner, J.H.; Strynadka, N.C. Structural and biochemical identification of a novel bacterial oxidoreductase (2004), J. Biol. Chem., 279, 50391-50400 .
[Juillan-Binard 2017] Juillan-Binard, C.; Picciocchi, A.; Andrieu, J.P.; Dupuy, J.; Petit-Hartlein, I.; Caux-Thang, C.; Vives, C.; Niviere, V.; Fieschi, F. A two-component NADPH oxidase (NOX)-like system in bacteria is involved in the electron transfer chain to the methionine sulfoxide reductase MsrP (2017), J. Biol. Chem., 292, 2485-2494 .
[Gennaris 2015] Gennaris, A.; Ezraty, B.; Henry, C.; Agrebi, R.; Vergnes, A.; Oheix, E.; Bos, J.; Leverrier, P.; Espinosa, L.; Szewczyk, J.; Vertommen, D.; Iranzo, O.; Collet, J.F.; Barras, F. Repairing oxidized proteins in the bacterial envelope using respiratory chain electrons (2015), Nature, 528, 409-412 .